Organism: Mus musculus
Source: miRTarBase
Content: experimentally tested microRNA to target interactions; genes are those of the organism named

Weak evidence from HITS-CLIP, PMID 19536157 (1):
4930563E22Rik

Weak evidence from HITS-CLIP, PMID 21258322 (4):
- Celf3 (CUGBP, Elav-like family member 3)
- Ddx19b (DEAD box helicase 19b)
- Mrpl19 (mitochondrial ribosomal protein L19)
- Siglece (sialic acid binding Ig-like lectin E)

Weak evidence from HITS-CLIP, PMID 23142080 (1):
Cdc42bpa

Weak evidence from HITS-CLIP, PMID 23597149 (1):
Zbtb44

Weak evidence from HITS-CLIP, PMID 25083871 (1):
- Gldn (gliomedin)

microRNA: mmu-miR-432
